triclocarban
Homo sapiens, Comparative Toxicogenomics Database, MeSH C009540

Triclocarban results in increased expression of mRNA:
- CYP1B1, CYP2B6, UGT1A1, UGT1A3, UGT1A4, UGT1A6, UGT1A9 (PMID 22761658)
- MIR193B, MIR206, MIR22, TFF1 (PMID 24740835)
- ATF6, HSPA5 (PMID 30592132)

Triclocarban results in increased expression of protein:
- ATF4, ATF6, HSPA5 (PMID 30592132)
- TFF1 (PMID 24740835)

Triclocarban results in increased expression of protein modified form:
- EIF2AK3, EIF2S1 (PMID 30592132)

Triclocarban results in decreased expression of mRNA:
- ESR1 (PMID 24740835)

Triclocarban results in decreased expression of protein:
- ESR1 (PMID 24740835)

Triclocarban results in decreased secretion of protein:
- SHBG (PMID 30940137)

Interactions in context:
- AHR mutant form inhibits the reaction [[Estradiol co-treated with triclocarban] results in increased expression of CYP1A1 mRNA] (PMID 23524099)
- triclocarban analog promotes the reaction [Testosterone results in increased activity of AR protein] (PMID 18795164)
- triclocarban promotes the reaction [Dihydrotestosterone binds to and results in increased activity of AR protein] (PMID 20943248)
- triclocarban promotes the reaction [Testosterone results in increased activity of AR protein] (PMID 18795164)
- triclocarban promotes the reaction [Trenbolone Acetate results in increased activity of AR protein] (PMID 20821581)
- [bisphenol A co-treated with triclocarban] results in increased expression of CYP1A1 mRNA (PMID 23524099)
- [butylparaben co-treated with triclocarban] results in increased expression of CYP1A1 mRNA (PMID 23524099)
- ESR1 mutant form inhibits the reaction [[Estradiol co-treated with triclocarban] results in increased expression of CYP1A1 mRNA] (PMID 23524099)
- [Estradiol co-treated with triclocarban] results in increased expression of CYP1A1 mRNA (PMID 23524099)
- [Genistein co-treated with triclocarban] results in increased expression of CYP1A1 mRNA (PMID 23524099)
- triclocarban inhibits the reaction [Tetrachlorodibenzodioxin results in increased activity of CYP1A1 protein] (PMID 23524099)
- triclocarban inhibits the reaction [Tetrachlorodibenzodioxin results in increased expression of CYP1A1 mRNA] (PMID 23524099)
- ESR1 protein affects the reaction [triclocarban results in increased expression of CYP1B1 mRNA] (PMID 22761658)
- triclocarban promotes the reaction [bisphenol A results in increased expression of CYP1B1 mRNA] (PMID 23524099)
- triclocarban promotes the reaction [Genistein results in increased expression of CYP1B1 mRNA] (PMID 23524099)
- ESR1 protein affects the reaction [triclocarban results in increased expression of CYP2B6 mRNA] (PMID 22761658)
- triclocarban analog promotes the reaction [Estradiol results in increased activity of ESR1 protein] (PMID 18795164)
- triclocarban promotes the reaction [Estradiol results in increased activity of ESR1 protein] (PMID 18795164)
- [triclocarban co-treated with osteum] results in increased expression of GCLM mRNA (PMID 38631510)
- [triclocarban co-treated with osteum] results in increased expression of HMOX1 mRNA (PMID 38631510)
- [triclocarban co-treated with osteum] results in increased expression of NFE2L2 mRNA (PMID 38631510)
- NR1I3 gene mutant form inhibits the reaction [triclocarban results in increased expression of UGT1A1 mRNA] (PMID 22761658)
- NR1I3 gene mutant form inhibits the reaction [triclocarban results in increased expression of UGT1A3 mRNA] (PMID 22761658)
- NR1I3 gene mutant form inhibits the reaction [triclocarban results in increased expression of UGT1A4 mRNA] (PMID 22761658)
- NR1I3 gene mutant form inhibits the reaction [triclocarban results in increased expression of UGT1A6 mRNA] (PMID 22761658)
- NR1I3 gene mutant form inhibits the reaction [triclocarban results in increased expression of UGT1A9 mRNA] (PMID 22761658)
- triclocarban inhibits the reaction [SLC5A5 protein results in increased uptake of Iodides] (PMID 32065294)
- triclocarban inhibits the reaction [SLC5A5 protein results in increased uptake of Iodine] (PMID 27979590)
- [triclocarban co-treated with osteum] results in increased expression of SQSTM1 mRNA (PMID 38631510)

Effects on cell and tissue processes:
- triclocarban results in increased cardiac muscle cell contraction, in Induced Pluripotent Stem Cells, Myocytes, Cardiac, Cells, Cultured (PMID 28940058)
- triclocarban results in increased cell population proliferation, in MCF-7 Cells (PMID 24740835)
- triclocarban promotes the reaction [[ITGAV protein binds to VTN protein] which results in increased cell-substrate adhesion], in Human Umbilical Vein Endothelial Cells (PMID 34801682)
- triclocarban results in decreased electron transport chain, in Liver, Hepatocytes, Cell Line, Mitochondria (PMID 38631510)
- [triclocarban co-treated with osteum] results in increased lipid droplet formation, in Liver, Hepatocytes, Cell Line (PMID 38631510)
- [[triclocarban co-treated with osteum] results in increased negative regulation of fatty acid oxidation] which results in increased lipid droplet formation, in Liver, Hepatocytes, Cell Line, Mitochondria (PMID 38631510)
- [[[triclocarban co-treated with osteum] results in increased negative regulation of fatty acid oxidation] which results in increased lipid droplet formation] which results in increased positive regulation of cellular response to oxidative stress, in Liver, Hepatocytes, Cell Line, Mitochondria (PMID 38631510)
- [triclocarban co-treated with osteum] results in increased negative regulation of fatty acid oxidation, in Liver, Hepatocytes, Cell Line, Mitochondria (PMID 38631510)
- triclocarban results in increased positive regulation of ATF6-mediated unfolded protein response, in Liver, Cell Line (PMID 30592132)
- triclocarban results in increased positive regulation of cell death, in Mammary Glands, Human, Cell Line (PMID 25449125)
- triclocarban results in increased positive regulation of cell death, in Induced Pluripotent Stem Cells, Myocytes, Cardiac, Cells, Cultured (PMID 28940058)
- triclocarban inhibits the reaction [[SLC5A5 protein results in increased positive regulation of iodide transport] which results in increased uptake of Iodides], in HEK293 Cells (PMID 32065294)
- triclocarban results in increased positive regulation of PERK-mediated unfolded protein response, in Liver, Cell Line (PMID 30592132)
- [triclocarban results in increased positive regulation of thyroid hormone generation] which results in increased secretion of Triiodothyronine, in Serum (PMID 30940137)
- triclocarban affects regulation of ATP metabolic process, in Induced Pluripotent Stem Cells, Myocytes, Cardiac, Cells, Cultured (PMID 28940058)
- [triclocarban affects regulation of ATP metabolic process] which results in decreased abundance of Adenosine Triphosphate, in Induced Pluripotent Stem Cells, Myocytes, Cardiac, Cells, Cultured (PMID 28940058)
